# Short patch BER
KEGG network element N01437, Homo sapiens
Type: Reference

Definition
POLB == XRCC1 == APTX -> XRCC1+LIG3

Steps
1) POLB forms a complex with XRCC1.
2) XRCC1 forms a complex with APTX.
3) APTX activates XRCC1+LIG3.

Genes
POLB; DNA polymerase beta (GeneID 5423)
XRCC1; X-ray repair cross complementing 1 (GeneID 7515)
APTX; aprataxin (GeneID 54840)
LIG3; DNA ligase 3 (GeneID 3980)

Network maps
Base excision repair (nt06504)

Pathways
Base excision repair (hsa03410)

References
Grundy GJ and Parsons JL. Base excision repair and its implications to cancer therapy. Essays Biochem 64:831-843 (2020) doi:10.1042/EBC20200013
Hegde ML et al. Early steps in the DNA base excision/single-strand interruption repair pathway in mammalian cells. Cell Res 18:27-47 (2008) doi:10.1038/cr.2008.8
